MTFP1 (Homo sapiens): relations recorded in Comparative Toxicogenomics Database

MTFP1 is affected by (-)-epigallocatechin 3-gallate [PMID 22079256]; 17beta-estradiol [PMID 31614463]; 17beta-hydroxy-5alpha-androstan-3-one [PMID 29581250]; Arsenic [PMID 25304211]; Delta(9)-tetrahydrocannabinol [PMID 29691375]; Enterolactone [PMID 19167446]; Resveratrol [PMID 19167446]; acrylamide [PMID 32763439]; benzo[a]pyrene diol epoxide I [PMID 20382639]; chloroacetaldehyde [PMID 25596134]; cidofovir anhydrous [PMID 25596134]; cisplatin [PMID 25596134]; coumestrol [PMID 19167446]; cyclosporin A [PMID 20106945, 25562108, 25596134, 27989131]; dioxygen [PMID 25596134]; disodium selenite [PMID 18175754]; diuron [PMID 35967413]; ibuprofen [PMID 25596134]; ifosfamide [PMID 25596134]; ivermectin [PMID 32959892]; nickel atom [PMID 24768652, 25583101]; perfluorononanoic acid [PMID 25812627]; perfluorooctane-1-sulfonic acid [PMID 25812627]; perfluorooctanoic acid [PMID 25812627]; potassium chromate [PMID 22079256].
MTFP1 is affected by sodium arsenite [PMID 34032870, 37682722]; sunitinib [PMID 31533062]; temozolomide [PMID 31758290]; thapsigargin [PMID 22378314]; thimerosal [PMID 27188386]; tris(2-butoxyethyl) phosphate [PMID 29024780]; urethane [PMID 28818685]; valproic acid [PMID 17292431, 25979313, 29154799].